RIPK2: innate immunity interactions
Curated in InnateDB. Organism: Homo sapiens.

CARD6 physically interacts with RIPK2 (physical interaction). anti tag coimmunoprecipitation, kidney cell line, PMID 16418290; anti tag coimmunoprecipitation, kidney cell line, PMID 12775719
Complex of 11 interactors (physical association). anti tag coimmunoprecipitation, epithelial cell, embryonic kidney cell line, PMID 21903422
Complex of 3 interactors (physical association). anti tag coimmunoprecipitation, kidney cell line, PMID 19667203
IKBKG interacts with RIPK2 (physical association). anti tag coimmunoprecipitation, epithelial cell, embryonic kidney cell line, PMID 21552281; affinity chromatography technology, PMID 10880512; affinity chromatography technology, PMID 18079694; coimmunoprecipitation, PMID 10880512
IKBKG physically interacts with RIPK2 (physical interaction). anti tag coimmunoprecipitation, kidney cell line, PMID 18079694
IRF4 interacts with RIPK2 (physical association). anti tag coimmunoprecipitation, embryonic kidney cell line, PMID 18188453; coimmunoprecipitation, myeloid dendritic cell, PMID 24670424; proximity ligation assay, myeloid dendritic cell, PMID 24670424
IRF4 interacts with RIPK2 (physical association; IRF4 dna). anti tag coimmunoprecipitation, embryonic kidney cell line, PMID 18188453; coimmunoprecipitation, myeloid dendritic cell, PMID 24670424; proximity ligation assay, myeloid dendritic cell, PMID 24670424
NOD1 interacts with RIPK2 (physical association). two hybrid, PMID 19337385; affinity chromatography technology, PMID 10329646; coimmunoprecipitation, PMID 10329646; affinity chromatography technology, PMID 16517750; affinity chromatography technology, PMID 23300079; coimmunoprecipitation, epithelial cell, embryonic kidney cell line, PMID 24958724
PELI3 interacts with RIPK2 (physical association). coimmunoprecipitation, epithelial cell, embryonic kidney cell line, PMID 23892723; affinity chromatography technology, PMID 23892723
Phosphorylation of RIPK2 by RIPK2 (phosphorylation; RIPK2 as enzyme target, RIPK2 as enzyme). in-gel kinase assay, PMID 16824733
RAF1 physically interacts with RIPK2 (physical interaction). anti bait coimmunoprecipitation, epithelial cell, kidney cell line, PMID 10559258
RIPK2 interacts with BIRC2 (physical association). pull down, PMID 19464198; anti tag coimmunoprecipitation, kidney cell line, PMID 19464198; affinity chromatography technology, PMID 19464198; affinity chromatography technology, PMID 9642260; affinity chromatography technology, PMID 21931591; affinity chromatography technology, PMID 9705938
RIPK2 interacts with BIRC3 (physical association). pull down, PMID 19464198; anti tag coimmunoprecipitation, kidney cell line, PMID 19464198; affinity chromatography technology, PMID 19464198; affinity chromatography technology, PMID 21931591; affinity chromatography technology, PMID 9705938
RIPK2 interacts with Map3k4 (physical association). anti tag coimmunoprecipitation, epithelial cell, embryonic kidney cell line, PMID 18775659
RIPK2 interacts with NOD2 (physical association). coimmunoprecipitation, epithelial cell, cervical cancer cell line, PMID 19266573; anti tag coimmunoprecipitation, kidney cell line, PMID 19464198; two hybrid, PMID 19337385; affinity chromatography technology, PMID 11087742; affinity chromatography technology, PMID 15620648; affinity chromatography technology, PMID 21123652; affinity chromatography technology, PMID 19592251; coimmunoprecipitation, PMID 11087742; affinity chromatography technology, PMID 21097508; affinity chromatography technology, PMID 22607974; coimmunoprecipitation, epithelial cell, embryonic kidney cell line, PMID 24790089; anti tag coimmunoprecipitation, PMID 22829933
RIPK2 interacts with NOD2 (physical association). two hybrid, PMID 16714539; anti tag coimmunoprecipitation, kidney cell line, PMID 16552041; anti tag coimmunoprecipitation, kidney cell line, PMID 16492792; anti tag coimmunoprecipitation, kidney cell line, PMID 17054981; coimmunoprecipitation, PMID 11087742
RIPK2 interacts with Nod2 (physical association). anti tag coimmunoprecipitation, epithelial cell, embryonic kidney cell line, PMID 18775659
RIPK2 interacts with TRAF2 (physical association). anti tag coimmunoprecipitation, epithelial cell, embryonic kidney cell line, PMID 21903422; affinity chromatography technology, PMID 21903422; affinity chromatography technology, PMID 9705938; coimmunoprecipitation, PMID 9705938
RIPK2 physically associates with RIPK2 (physical association). two hybrid, PMID 19337385; anti tag coimmunoprecipitation, kidney cell line, PMID 10880512; affinity chromatography technology, PMID 19337385
RIPK2 physically interacts with Bcl10 (physical interaction). anti tag coimmunoprecipitation, epithelial cell, kidney, PMID 14638696
RIPK2 physically interacts with CARD16 (physical interaction). anti tag coimmunoprecipitation, epithelial cell, kidney, PMID 11432859; anti tag coimmunoprecipitation, kidney cell line, PMID 11536016
RIPK2 physically interacts with CARD9 (physical interaction). anti tag coimmunoprecipitation, kidney cell line, PMID 17187069
RIPK2 physically interacts with CASP1 (physical interaction; RIPK2 as self). anti tag coimmunoprecipitation, kidney cell line, PMID 14634131; anti tag coimmunoprecipitation, kidney cell line, PMID 11051551; coimmunoprecipitation, monocyte, peripheral blood, PMID 11051551; anti tag coimmunoprecipitation, kidney cell line, PMID 11536016; anti tag coimmunoprecipitation, kidney cell line, PMID 15039421; coimmunoprecipitation, kidney cell line, PMID 16585594
RIPK2 physically interacts with CFLAR (physical interaction). anti tag coimmunoprecipitation, epithelial cell, kidney cell line, PMID 9575181
RIPK2 physically interacts with IRAK1 (physical interaction). anti tag coimmunoprecipitation, kidney cell line, PMID 15691841; anti tag coimmunoprecipitation, kidney cell line, PMID 16824733
RIPK2 physically interacts with Ikbkg (physical interaction). anti tag coimmunoprecipitation, fibroblast, embryonic fibroblast cell line, PMID 18079694
RIPK2 physically interacts with MAP3K7 (physical interaction). anti tag coimmunoprecipitation, kidney cell line, PMID 17348859; anti tag coimmunoprecipitation, kidney cell line, PMID 17965022; coimmunoprecipitation, epithelial cell, colorectal adenocarcinoma cell line, PMID 17965022; anti tag coimmunoprecipitation, kidney cell line, PMID 18079694; anti tag coimmunoprecipitation, kidney cell line, PMID 17947236
RIPK2 physically interacts with Map3k7 (physical interaction). anti tag coimmunoprecipitation, fibroblast, embryonic fibroblast cell line, PMID 18079694
RIPK2 physically interacts with PYCARD (physical interaction). gst pull down, PMID 14634131; anti tag coimmunoprecipitation, kidney cell line, PMID 14634131
RIPK2 physically interacts with TAB2 (physical interaction). anti tag coimmunoprecipitation, kidney cell line, PMID 18079694
RIPK2 physically interacts with TLR2 (physical interaction). flag tag coimmunoprecipitation, PMID 11894098
RIPK2 physically interacts with TLR4 (physical interaction). anti tag coimmunoprecipitation, kidney cell line, PMID 15691841
RIPK2 physically interacts with TRAF6 (physical interaction). anti tag coimmunoprecipitation, kidney cell line, PMID 15691841; anti tag coimmunoprecipitation, kidney cell line, PMID 16824733
RIPK2 physically interacts with TRIP6 (physical interaction). flag tag coimmunoprecipitation, PMID 15657077
TAB1 physically interacts with RIPK2 (physical interaction). anti tag coimmunoprecipitation, kidney cell line, PMID 18079694
TICAM1 physically interacts with RIPK2 (physical interaction). coimmunoprecipitation, kidney cell line, PMID 15814722
TRAF3 interacts with RIPK2 (physical association). anti tag coimmunoprecipitation, epithelial cell, embryonic kidney cell line, PMID 20389019; coimmunoprecipitation, epithelial cell, colorectal adenocarcinoma cell line, PMID 20389019; two hybrid, PMID 23333941; anti tag coimmunoprecipitation, PMID 23333941; anti bait coimmunoprecipitation, PMID 23333941; affinity chromatography technology, PMID 23333941
XIAP interacts with RIPK2 (physical association). anti tag coimmunoprecipitation, kidney cell line, PMID 19667203; coimmunoprecipitation, monocyte, peripheral blood, PMID 19667203; pull down, PMID 19667203; affinity chromatography technology, PMID 19667203; affinity chromatography technology, PMID 22607974; affinity chromatography technology, PMID 22815893; affinity chromatography technology, PMID 23818254; two hybrid, PMID 25416956